Organism: Escherichia coli str. K-12 substr. MG1655
Source: Abasy Atlas

Activated targets (1):
- IHF: strong evidence

Regulon: ihfB regulon
Regulator gene: b0912, integration host factor subunit beta
